CDC73 (cell division cycle 73, Paf1/RNA polymerase II complex component, homolog (S. cerevisiae))
Signalling relations curated in SPIKE. Organism: Homo sapiens.

Member of: PAF (complex)
Upstream: ATR regulates (effect not stated) CDC73 by phosphorylation. QIN [Mu 2007, PMID 17478428]
Downstream: CDC73 activates (+) CPSF by physical interaction, acting on CPSF3 [Rozenblatt-Rosen 2009, PMID 19136632]
Downstream: CDC73 inhibits (-) MYC by transcription regulation [Lin 2008, PMID 18987311]
Interacts with: ACTN3 (Y2H) [PMID 18687124]; ACTN2 (Y2H) [PMID 18687124]; GC (IP) [PMID 16169070]; KIDINS220 (Y2H) [PMID 16169070]; HSPA4 (IP) [PMID 16713569]; ANXA6 (IP) [PMID 16169070]; BCL9 (Y2H) [PMID 17145710]; POLR2A (IP) [PMID 15632063]; ERG (Y2H) [PMID 16169070]; KCNH2 (IP) [PMID 16169070]; CTNNB1 (Y2H) [PMID 16630820, 17145710]; PITHD1 (Y2H) [PMID 16169070]; TCF4 (Y2H) [PMID 16630820, 17145710]; WWC1 (Y2H) [PMID 16169070]; PYGO2 (Y2H) [PMID 17145710]; TOMM20 (IP) [PMID 16169070]